NFATC2: pathway-derived functional interactions
Reactome functional interaction network. Organism: Homo sapiens.

- NFATC2 acts on [activation, same complex, shared input] BATF3, CREM, FOXP3, PPARG.
- NFATC2 acts on [catalysis] ACTA1, ACTA2, ACTC1, ACTG2, ADSS1, ADSS2, EDN1, MYH1, MYH13, MYH2, MYH3, MYH4, MYH6, MYH7, MYH7B, MYH8.
- NFATC2 acts on and is inhibited (-) by [activation, inhibition, same reaction] PRKCQ.
- NFATC2 acts on and is inhibited (-) by [activation, inhibition] EGR2, EGR3, MAPK9, RNF128.
- NFATC2 inhibits (-) [inhibition, same complex, same reaction, shared input] JUN.
- NFATC2 inhibits (-) [inhibition, same complex, shared input] FOS.
- NFATC2 inhibits (-) and is acted on by [activation, inhibition] E2F1.
- NFATC2 is acted on by [activation, same complex, same reaction] CALM3.
- NFATC2 is acted on by [activation, same complex, shared input] CSNK1A1.
- NFATC2 is acted on by [activation] CASP3, CDC42, FCER1A, FCER1G, GSK3B, IGHE, MAP3K8, MAPK14, MAPK8, MS4A2, NUP214, PRKACA, PRKCZ, RAN, XPO1.
- NFATC2 is acted on by [catalysis, same complex, shared input] PPP3CA, PPP3CB, PPP3R1.
- NFATC2 is acted on by [catalysis] DCC, PPP3CC, PPP3R2.
- NFATC2 is acted on by [expression control, same complex, shared input] EP300.
- NFATC2 is functionally linked, without direction, to [same complex, same reaction, shared input] CBFB, RUNX1.
- NFATC2 is functionally linked, without direction, to [same complex, shared input] CREBBP, EGR1, EGR4, FOSL1, IRF4, JUNB, MAF, MEF2D, YWHAQ.
- NFATC2 is functionally linked, without direction, to [same reaction] GATA3, IFNA1, IFNA10, IFNA14, IFNA16, IFNA17, IFNA2, IFNA21, IFNA4, IFNA5, IFNA6, IFNA7, IFNA8, IFNAR1, IFNAR2, NFATC1, NFATC3, POU2F1, STAT4, TBX21.
- NFATC2 is functionally linked, without direction, to [shared input] CABIN1.
- NFATC2 is inhibited by (-) [inhibition] FKBP1A, PPIA.